cg0697 regulon
Corynebacterium glutamicum ATCC 13032, Abasy Atlas

Repressed targets (1):
- sigD (cg0696), RNA polymerase sigma factor SigD: weak evidence
